FCRL1 (Homo sapiens): relations recorded in Comparative Toxicogenomics Database
This database curates links between chemicals and genes. Its gene-to-gene pairs are inferred by rule, often only because both genes are linked to the same chemical, so the cited papers may not show a direct effect.

FCRL1 is affected by Arsenic [PMID 18414638]; CGP 52608 [PMID 28238834]; aflatoxin B1 [PMID 27153756]; amiodarone [PMID 19774075].
FCRL1 is in a complex with RORA.